High-affinity nicotinic acid transporter (TNA1, YGR260W, UniProt P53322)

Organism: Saccharomyces cerevisiae S288C
Location: Membrane; Multi-pass membrane protein
General function: Involved in transmembrane transport
Specific function: Involved in the uptake of nicotinic acid